Class: enzyme

Ligands:
1. Endogenous: calmodulin [CALM1|CALM2|CALM3] (activator, activation, non-selective; human)
2. Lu AF64196 (inhibitor, inhibition; pKi 7.9; human; PMID 28910498)
3. SCH51866 (inhibitor, inhibition, selective; pIC50 7.2; human; PMID 8961086)
4. lenrispodun (inhibitor, inhibition, selective; pIC50 10.2; human; PMID 26789933)

Rank order of potency: cyclic GMP > cyclic AMP (Human)

Target: phosphodiesterase 1B
Family: Phosphodiesterases, 3',5'-cyclic nucleotide (PDEs)
Genes: human PDE1B; mouse Pde1b; rat Pde1b